MNXR118114: RXN-1348.c

Reaction: NADH (MNXM10) + (E)-hex-2-enal (MNXM1369480) + H(+) (MNXM1) = (E)-hex-2-en-1-ol (MNXM1107750) + NAD(+) (MNXM8)
Mass and charge balanced.
Compounds:
- NADH (MNXM10; chebi:57945), C21H27N7O14P2, charge -2, SMILES NC(=O)C1=CN([C@@H]2O[C@H](COP(=O)([O-])OP(=O)([O-])OC[C@H]3O[C@@H](N4C=NC5=C4N=CN=C5N)[C@H](O)[C@@H]3O)[C@@H](O)[C@H]2O)C=CC1
- (E)-hex-2-enal (MNXM1369480; chebi:28913), C6H10O, charge 0, SMILES CCC/C=C/C=O
- H(+) (MNXM1; mnx:PROTON), H, charge 1, SMILES [H+]
- (E)-hex-2-en-1-ol (MNXM1107750; chebi:141205), C6H12O, charge 0, SMILES CCC/C=C/CO
- NAD(+) (MNXM8; chebi:57540), C21H26N7O14P2, charge -1, SMILES NC(=O)C1=CC=C[N+]([C@@H]2O[C@H](COP(=O)([O-])OP(=O)([O-])OC[C@H]3O[C@@H](N4C=NC5=C4N=CN=C5N)[C@H](O)[C@@H]3O)[C@@H](O)[C@H]2O)=C1

The same reaction in each source database:
- MetaCyc RXN-1348: (E)-2-hexenol + NAD+ = (E)-2-hexenal + NADH + H+
- Rhea 60988: (E)-hex-2-en-1-ol + NAD(+) = (E)-hex-2-enal + NADH + H(+)
- ModelSEED rxn19095 (RXN-1348.c): NAD + trans-2-hexenol = NADH + H+ + Leaf aldehyde
